a 5'-end triphospho-(purine-ribonucleoside) in mRNA (cpd42598) in ModelSEED biochemistry

Consumed in:
- H2O + a 5'-end triphospho-(purine-ribonucleoside) in mRNA <=> Phosphate + H+ + a 5'-end diphospho-(purine-ribonucleoside) in mRNA (rxn48658)
- GDP + H+ + a 5'-end triphospho-(purine-ribonucleoside) in mRNA <=> PPi + a 5'-end (5'-triphosphoguanosine)-(purine-ribonucleoside) in mRNA (rxn52250)